Azoles
organism not stated, Comparative Toxicogenomics Database, MeSH D001393

Azoles results in decreased activity of protein:
- CYP3A4 (PMID 21333771)

Azoles affects the activity of protein:
- NR1I2 (PMID 21333771)

Interactions in context:
- [Azoles affects the activity of NR1I2 protein] which affects the expression of CYP3A4 (PMID 21333771)
